Curated chemical-gene interactions, Comparative Toxicogenomics Database
Organism: Homo sapiens

Interactions in context:
- CYP3A4 protein results in increased abundance of the compound (PMID 18273908)
- CYP3A4 protein results in increased chemical synthesis of the compound (PMID 10475613)
- [CYP3A4 protein results in increased metabolism of alachlor] which results in increased abundance of the compound (PMID 18273908)

Compound: 2-chloro-N-(2,6-diethylphenyl)acetamide (MeSH C093872)
